Organism: Homo sapiens
Modification: acetylation

Substrates and sites (the sources may list a subunit or partner of the modifying enzyme):
1. TP53: Lys120 [SIGNOR; PMID 23431171]; Lys382 [SIGNOR; PMID 23431171]

Enzyme: KAT6A
Protein name: Histone acetyltransferase KAT6A